# mmu-miR-767

Organism: Mus musculus
Source: miRTarBase
Content: experimentally tested microRNA to target interactions; genes are those of the organism named

Weak evidence from HITS-CLIP, PMID 19536157 (1):
Tmem178b

Weak evidence from HITS-CLIP, PMID 21258322 (6):
Lactb2, Lsm6, Rmp64, Tmlhe, Ttc38, Zfp970

Weak evidence from HITS-CLIP, PMID 23142080 (1):
- Chm (CHM Rab escort protein)

Weak evidence from HITS-CLIP, PMID 23597149 (1):
- Mcl1 (myeloid cell leukemia sequence 1)
